# hsa-miR-6805-3p

Organism: Homo sapiens
Source: miRTarBase
Content: experimentally tested microRNA to target interactions; genes are those of the organism named

Weak evidence from HITS-CLIP, PMID 19536157 (8):
- SCD5 (stearoyl-CoA desaturase 5)
- SEPTIN4 (septin 4)
- SOX9 (SRY-box transcription factor 9)
- RPTN (repetin)
- FBXL20 (F-box and leucine rich repeat protein 20)
- MIMS1 (mitochondrial inner membrane structural 1)
- NUP205 (nucleoporin 205)
- VPS8 (VPS8 subunit of CORVET complex)

Weak evidence from HITS-CLIP, PMID 21572407 (3):
SLC45A4, THAP6, GPR155

Weak evidence from HITS-CLIP, PMID 23824327 (53):
MOCOS, AK1, BMERB1, CCDC142, SLC25A16, GP2, DYRK4, VPS53, NDUFB5, ZNF74, HS3ST1, RAB10, ORAI2, MOGAT1, AKR7L, SH2B3, ZNF281, UBE2V2, DGKE, HBEGF, FADS6, CD200, METTL27, MTO1, FASTKD4,
C1orf50, PLXNA3, RBBP4, PPY, GSN, PLXDC2, KLHL7, CALHM5, PSMB2, KIAA0319L, IL2RA, DCTN6, SLC16A1, JPH2, PLEKHM3, ZNF440, KLK2, THAP1, GDE1, TEX9, ZNF829, SPN, DBT, ICOSLG, MKLN1,
SNAP29, CDK4, NKPD1

Weak evidence from HITS-CLIP, PMID 24906430 (1):
- HEBP2 (heme binding protein 2)

Weak evidence from HITS-CLIP, PMID 27418678 (27):
ASB8, C2orf15, CALCOCO2, CCP110, CKAP2L, CRPPA, ELMOD1, EPB42, FADS1, FAM9B, FFAR2, GFPT1, HSPA4L, LRRC40, LYSET, MYO10, NFIB, PIGM, PLA2G12A, PTPN2, RND2, SEPTIN14, SF3A1, TRIM38, TRMT10C,
YAE1, YIPF4

Weak evidence from PAR-CLIP, PMID 21572407 (3):
- HNRNPA0 (heterogeneous nuclear ribonucleoprotein A0)
- SLC35E2B (solute carrier family 35 member E2B)
- RAB2B (RAB2B, member RAS oncogene family)

Weak evidence from PAR-CLIP, PMID 22012620 (7):
ELAVL2, G3BP1, H2BC5, LIMA1, RPS11, SELENOS, SLC2A9

Weak evidence from PAR-CLIP, PMID 22291592 (1):
ADAMTS17

Weak evidence from PAR-CLIP, PMID 23446348 (7):
LYPD6 UBL4A TEP1 TTC9 RAB11FIP1 SACK1D GOLGA7

Weak evidence from PAR-CLIP, PMID 23592263 (4):
- TBL1XR1 (TBL1X/Y related 1)
- ZC3H11A (zinc finger CCCH-type containing 11A)
- BTG2 (BTG anti-proliferation factor 2)
- DCAF7 (DDB1 and CUL4 associated factor 7)

Weak evidence from PAR-CLIP, PMID 24398324 (3):
C6orf120, NCOA3, TXNIP

Weak evidence from PAR-CLIP, PMID 26701625 (4):
DAB2IP FOXJ2 KCTD5 RMND5A

Weak evidence from PAR-CLIP, PMID 27292025 (11):
CDHR1, NDUFB11, AS3MT, WDR17, TFDP2, MRPS23, ORC1, ZNF154, MGAT1, MAPKAPK5, NUDT3
